A lipid-related gene of Caenorhabditis elegans (LIPID MAPS Proteome Database).

EC Number: 2.1.1.201
Catalytic Activity: S-adenosyl-L-methionine + 2-methoxy-6-all- trans-polyprenyl-1,4-benzoquinol = S-adenosyl-L-homocysteine + 6- methoxy-3-methyl-2-all-trans-polyprenyl-1,4-benzoquinol.
Function: Methyltransferase required for the conversion of 2- polyprenyl-6-methoxy-1,4-benzoquinol (DDMQH2) to 2-polyprenyl-3- methyl-6-methoxy-1,4-benzoquinol (DMQH2). {ECO:0000269 PubMed:14695939}.
Pathway: Cofactor biosynthesis; ubiquinone biosynthesis.
Similarity: Belongs to the class I-like SAM-binding methyltransferase superfamily. UbiE family. {ECO:0000305}.
Subcellular Location: Mitochondrion {ECO:0000250}.
KEGG pathways: Metabolic pathways; Ubiquinone and other terpenoid-quinone biosynthesis
Reactome pathways: Ubiquinol biosynthesis
GO function: methyltransferase activity (IEA)
GO process: ubiquinone biosynthetic process (IMP)
GO component: mitochondrion (IEA)
Domains: S-adenosyl-L-methionine-dependent methyltransferase; UbiE/COQ5 methyltransferase; UbiE/COQ5 methyltransferase, conserved site

The entry described above is coq-5, Protein COQ-5 (Caenorhabditis elegans).